CDP-diacylglycerol biosynthesis in Carthamus tinctorius (Safflower)

Class: Phospholipid metabolism

Sub-pathway: CDP-diacylglycerol from sn-glycerol 3-phosphate
Step 1 of 3: Glycerol-3-phosphate acyltransferase, chloroplastic, UniProt Q42713, EC 2.3.1.15
  sn-glycerol 3-phosphate + an acyl-CoA = a 1-acyl-sn-glycero-3-phosphate + CoA [RHEA:15325]
  Location: Plastid, chloroplast stroma
  Function: Esterifies acyl-group from acyl-ACP to the sn-1 position of glycerol-3-phosphate. The enzyme from chilling-resistant plants discriminates against non-fluid palmitic acid and selects oleic acid whereas the enzyme from sensitive plants accepts both fatty acids.
